Organism: Candida glabrata (strain ATCC 2001 / BCRC 20586 / JCM 3761 / NBRC 0622 / NRRL Y-65 / CBS 138) (Yeast) (Nakaseomyces glabratus)

Sub-pathway: sulfite from sulfate
Step 1 of 3: Sulfate adenylyltransferase, gene MET3 (CAGL0B03839g), UniProt Q6FXQ8, EC 2.7.7.4
  sulfate + ATP + H(+) = adenosine 5'-phosphosulfate + diphosphate [RHEA:18133]
  Location: Cytoplasm
  Function: Catalyzes the first intracellular reaction of sulfate assimilation, forming adenosine-5'-phosphosulfate (APS) from inorganic sulfate and ATP. Plays an important role in sulfate activation as a component of the biosynthesis pathway of sulfur-containing amino acids.
  Evidence for the pathway: by sequence model

Pathway: hydrogen sulfide biosynthesis (sulfur metabolism) in Candida glabrata (strain ATCC 2001 / BCRC 20586 / JCM 3761 / NBRC 0622 / NRRL Y-65 / CBS 138) (Yeast) (Nakaseomyces glabratus).
